calpain inhibitor 2
Rattus norvegicus, Comparative Toxicogenomics Database, MeSH C069861

Calpain inhibitor 2 results in decreased activity of protein:
- Capn1 (PMID 15785234)

Effects on cell and tissue processes:
- calpain inhibitor 2 results in decreased wound healing, spreading of cells, in Intestine, Small, Epithelial Cells, Cell Line (PMID 28342779)
